Target: leukocyte immunoglobulin like receptor B4
Class: protein
Family: CD molecules; Other immune checkpoint proteins
Genes: human LILRB4; rat Lilrb4

Ligands:
rolistobart (antibody, binding, selective; pKd 9.1; human)
APX1 (inhibitor, binding; pKd 6.4; human; PMID 42407324)
APX1 (inhibitor, binding; pKd 6.5; human; PMID 42407324)
GL-4512 (inhibitor, binding; pKd 7.4; human; PMID 42503804)